Organism: Homo sapiens

## Subunits
DNA ligase 3 (LIG3, UniProt P49916), EC 6.5.1.1. Interacts with DNA-repair protein XRCC1 and can correct defective DNA strand-break repair and sister chromatid exchange following treatment with ionizing radiation and alkylating agents.
Bifunctional polynucleotide phosphatase/kinase (PNKP, UniProt Q96T60), EC 3.1.3.32; 2.7.1.78. Plays a key role in the repair of DNA damage, functioning as part of both the non-homologous end-joining (NHEJ) and base excision repair (BER) pathways. Through its two catalytic activities, PNK ensures that DNA termini are compatible with extension and ligation by either removing 3'-phosphates from, or by phosphorylating 5'-hydroxyl groups on, the ribose sugar of the DNA backbone.
Tyrosyl-DNA phosphodiesterase 1 (TDP1, UniProt Q9NUW8), EC 3.1.4.-. DNA repair enzyme that can remove a variety of covalent adducts from DNA through hydrolysis of a 3'-phosphodiester bond, giving rise to DNA with a free 3' phosphate. Catalyzes the hydrolysis of dead-end complexes between DNA and the topoisomerase I active site tyrosine residue. Hydrolyzes 3'-phosphoglycolates on protruding 3' ends on DNA double-strand breaks due to DNA damage by radiation and free radicals. Acts on blunt-ended double-strand DNA breaks and on single-stranded DNA. Has low 3'exonuclease activity and can remove a single nucleoside from the 3'end of DNA and RNA molecules with 3'hydroxyl groups. Has no exonuclease activity towards DNA or RNA with a 3'phosphate.
DNA repair protein XRCC1 (XRCC1, UniProt P18887). Corrects defective DNA strand-break repair and sister chromatid exchange following treatment with ionizing radiation and alkylating agents.

Enzyme or complex: XRCC1-LIG3-PNK-TDP1 complex